# CYP11B2 (cytochrome P450 family 11 subfamily B member 2)

Organism: Homo sapiens
Source: OmniPath curated transcription factor targets

Targets, with the resources that list them (2):
- ALG3 (ALG3 alpha-1,3- mannosyltransferase): KEGG
- TAS1R3 (taste 1 receptor member 3): KEGG
